Drug: Norelgestromin (USP/INN)
KEGG drug D05205

[Properties]
* Formula: C21H29NO2
* Exact mass: 327.2198
* Mol weight: 327.46

[Efficacy]
* Contraceptive

[Targets]
* NR3C3 (PGR)

[Pathways of the targets]
* Oocyte meiosis (hsa04114)
* Progesterone-mediated oocyte maturation (hsa04914)

[Classification]
* Target-based classification of drugs > Nuclear receptors > Estrogen like receptors > 3-Ketosteroid receptor > NR3C3 (PGR)

[Comment]
* Progestin
* Component of Ortho Evra (TN), Xulane (TN)
* Product (mixture): D10839<US>

[Cross-references]
* CAS: 53016-31-2
* PubChem: 47206924
* LigandBox: D05205
* J-GLOBAL: J393.542F
